Complex: CRL4-AMBRA1 E3 ubiquitin ligase complex, CUL4B variant
Organism: Homo sapiens
Complex Portal accession: CPX-2778
Also called: CRL4(AMBRA1); DCX(AMBRA1)
Assembly: Heterotetramer

E3 ubiquitin ligase which catalyzes the transfer of ubiquitin from an E2 enzyme to a substrate bound to a substrate receptor AMBRA1. The complex is active in the regulation of the transition from G1 to S cell phase, binding and ubiquitinating phosphorylated Cyclin-D (CCND1 (P24385), CCND2 (P30279) and CCND3 (P30281)),

Properties: The cullin protein (CUL4A/B) acts as an assembly factor that provides a scaffold for assembly of a RING box-domain protein (RBX1), the adaptor protein (DDB1) and a substrate receptor known as a DCAFs (DDB1 and Cullin4-Associated Factor) recruited by DDB1 which in turn recognize specific substrate proteins for ubiquitination. DDB1 uses one of its three beta-propeller domains to anchor to the N-terminal region of CUL4 whilst the other two form an interwoven double-propeller U-shaped fold which provide a binding surface for DCAF proteins.

Gene Ontology: Cul4B-RING E3 ubiquitin ligase complex (GO:0031465); ubiquitin binding (GO:0043130); ubiquitin protein ligase activity (GO:0061630); regulation of cell cycle phase transition (GO:1901987)

Components:
1. RBX1 (E3 ubiquitin-protein ligase RBX1, UniProt P62877), 1 copy
2. CUL4B (Cullin-4B, UniProt Q13620), 1 copy
3. DDB1 (DNA damage-binding protein 1, UniProt Q16531), 1 copy
4. AMBRA1 (Activating molecule in BECN1-regulated autophagy protein 1, UniProt Q9C0C7), 1 copy

EC: 2.3.2.27
Evidence: biological system reconstruction evidence based on inference from background scientific knowledge used in manual assertion (ECO:0005547)
References: PMID 25499913, PMID 33854239